SEED subsystem: PnuC-like transporters

Functional roles, each with the reactions it catalyses.

Thiamin pyrophosphokinase (EC 2.7.6.2)
  ATP + Thiamin <=> AMP + TPP (rxn00440)
Deoxyguanosine kinase (EC 2.7.1.113)
  ATP + Deoxyguanosine <=> ADP + H+ + dGMP (rxn01444)
  ATP + Deoxyadenosine <=> ADP + H+ + dAMP (rxn01508)
Ribosylnicotinamide kinase (EC 2.7.1.22)
  ATP + N-Ribosylnicotinamide <=> ADP + H+ + Nicotinamide ribonucleotide (rxn01671)
Ribosylnicotinamide kinase, eukaryotic (EC 2.7.1.22)
  ATP + N-Ribosylnicotinamide <=> ADP + H+ + Nicotinamide ribonucleotide (rxn01671)
Ribosyl nicotinamide transporter, PnuC-like
  Nicotinamide ribonucleotide [outside] <=> Nicotinamide ribonucleotide [inside] (rxn10181)

Class: Cofactors, Vitamins, Prosthetic Groups, Pigments > NAD and NADP